ModelSEED model template for core metabolism, version 6. Each reaction is followed by the functional roles that bring it into a model.

ATP + D-Tagatose 6-phosphate <=> ADP + H+ + D-Tagatose 1,6-biphosphate (rxn02314; conditional)
  requires: 6-phosphofructokinase class II (EC 2.7.1.11) OR 6-phosphofructokinase (EC 2.7.1.11) OR Tagatose-6-phosphate kinase (EC 2.7.1.144)

Name of this pathway: Galactose metabolism